Complex: Skeletal muscle sarcoglycan complex SGC, epsilon-beta-gamma-delta
Species: Mus musculus
Database: CORUM
Description: Complex also isolated in C2C12 cells; epsilon-sarcoglycan was undetectable in anti-alpha-sarcoglycan isolates and vice versa. Mutations in any of the four genes encoding sarcoglycans cause a deficiency in all sarcoglycans in the sarcolemma and produce one of four types of limb-girdle muscular dystrophy.
Functions: striated muscle contraction; skeletal muscle tissue development; striated muscle tissue development; plasma membrane
Disease: Sarcoglycan complex (SGC) is involved in muscular dystrophy and cardiomyopathy (PMID:15117830).
Cell line: striated muscle
Purification: coimmunoprecipitation
Reference: PMID 10608889

Subunits (4):
- Sgcb (sarcoglycan, beta (dystrophin-associated glycoprotein)): Beta-sarcoglycan
- Sgcd (sarcoglycan, delta (dystrophin-associated glycoprotein)): Delta-sarcoglycan
- Sgce (sarcoglycan, epsilon): Epsilon-sarcoglycan
- Sgcg (sarcoglycan, gamma (dystrophin-associated glycoprotein)): Gamma-sarcoglycan
